Curated chemical-gene interactions, Comparative Toxicogenomics Database (part 3 of 3)
Organism: Homo sapiens

- the compound results in increased expression of and results in increased phosphorylation of MAPK8 protein (PMID 37886743)
- [TL8-506 co-treated with the compound] results in increased expression of MBP mRNA (PMID 35688559)
- [TL8-506 co-treated with the compound] results in increased expression of MFHAS1 mRNA (PMID 35688559)
- [TL8-506 co-treated with the compound] results in increased expression of MGLL mRNA (PMID 35688559)
- [TL8-506 co-treated with the compound] results in increased expression of MGST1 mRNA (PMID 35688559)
- [Arsenicals co-treated with the compound] results in decreased expression of MIR148B mRNA (PMID 34303791)
- [Arsenicals co-treated with the compound co-treated with Alitretinoin] results in decreased expression of MIR152 mRNA (PMID 34303791)
- [Arsenicals co-treated with the compound] results in decreased expression of MIR152 mRNA (PMID 34303791)
- [Arsenicals co-treated with the compound co-treated with Alitretinoin] results in decreased expression of MIR29C mRNA (PMID 34303791)
- [Arsenicals co-treated with the compound] results in decreased expression of MIR29C mRNA (PMID 34303791)
- the compound promotes the reaction [MSI1 protein results in increased expression of MYC protein] (PMID 29486283)
- the compound promotes the reaction [MSI1 protein results in increased expression of POU5F1 protein] (PMID 29486283)
- the compound promotes the reaction [MSI1 protein results in increased expression of SOX2 protein] (PMID 29486283)
- Acetylcysteine inhibits the reaction [Dieldrin inhibits the reaction [the compound results in increased expression of MX1 mRNA]] (PMID 34051100)
- Dieldrin inhibits the reaction [the compound results in increased expression of MX1 mRNA] (PMID 34051100)
- [TL8-506 co-treated with the compound] results in increased expression of NANS mRNA (PMID 35688559)
- [TL8-506 co-treated with the compound] results in increased expression of NCF2 mRNA (PMID 35688559)
- [TL8-506 co-treated with the compound] results in increased expression of NEDD4L mRNA (PMID 35688559)
- Atorvastatin inhibits the reaction [the compound results in increased expression of NFKB1 mRNA] (PMID 34696514)
- [Ivermectin co-treated with Atorvastatin] inhibits the reaction [the compound results in increased expression of NFKB1 mRNA] (PMID 34696514)
- Ivermectin inhibits the reaction [the compound results in increased expression of NFKB1 mRNA] (PMID 34696514)
- N-(3,5-bis(trifluoromethyl)phenyl)-5-chloro-2-hydroxybenzamide inhibits the reaction [the compound results in increased phosphorylation of NFKBIA protein] (PMID 20932985)
- TP53 protein affects the reaction [the compound results in increased phosphorylation of NFKBIA protein] (PMID 18779317)
- [TL8-506 co-treated with the compound] results in increased expression of NFKBIZ mRNA (PMID 35688559)
- [TL8-506 co-treated with the compound] results in increased expression of NHP2 mRNA (PMID 35688559)
- [TL8-506 co-treated with the compound] results in increased expression of NIPA1 mRNA (PMID 35688559)
- [TL8-506 co-treated with the compound] results in increased expression of NOP58 mRNA (PMID 35688559)
- Nicotine inhibits the reaction [the compound results in increased expression of OAS1 mRNA] (PMID 31154625)
- [the compound co-treated with Interferon-alpha] results in increased activity of OAS1 protein (PMID 26055709)
- [[the compound co-treated with Interferon-alpha] results in increased activity of OAS1 protein] which results in increased abundance of 2',5'-oligoadenylate (PMID 26055709)
- [TL8-506 co-treated with the compound] results in increased expression of OASL mRNA (PMID 35688559)
- [TL8-506 co-treated with the compound] results in increased expression of PDGFB mRNA (PMID 35688559)
- [TL8-506 co-treated with the compound] results in increased expression of PELI1 mRNA (PMID 35688559)
- [TL8-506 co-treated with the compound] results in increased expression of PIM1 mRNA (PMID 35688559)
- [TL8-506 co-treated with the compound] results in increased expression of PLAGL2 mRNA (PMID 35688559)
- [TL8-506 co-treated with the compound] results in increased expression of PLAUR mRNA (PMID 35688559)
- [TL8-506 co-treated with the compound] results in increased expression of PMAIP1 mRNA (PMID 35688559)
- Particulate Matter inhibits the reaction [the compound results in increased expression of PRF1 protein] (PMID 23618096)
- Vehicle Emissions inhibits the reaction [the compound results in increased expression of PRF1 protein] (PMID 23618096)
- [TL8-506 co-treated with the compound] results in increased expression of PRKCI mRNA (PMID 35688559)
- [TL8-506 co-treated with the compound] results in increased expression of RAB29 mRNA (PMID 35688559)
- [TL8-506 co-treated with the compound] results in increased expression of RAB3IP mRNA (PMID 35688559)
- [the compound co-treated with Atorvastatin] results in decreased expression of RAC1 mRNA (PMID 34696514)
- [the compound co-treated with Ivermectin] results in decreased expression of RAC1 mRNA (PMID 34696514)
- [Arsenicals co-treated with the compound] affects the expression of RARB mRNA (PMID 34303791)
- [Arsenicals co-treated with the compound co-treated with Alitretinoin] results in decreased expression of RARB mRNA (PMID 34303791)
- [Arsenicals co-treated with the compound co-treated with Alitretinoin] results in decreased expression of RARB protein (PMID 34303791)
- [Arsenicals co-treated with the compound] results in decreased expression of RARB protein (PMID 34303791)
- [TL8-506 co-treated with the compound] results in increased expression of RASSF8 mRNA (PMID 35688559)
- TP53 protein affects the reaction [the compound affects the localization of RELA protein] (PMID 18779317)
- [TL8-506 co-treated with the compound] results in increased expression of RFFL mRNA (PMID 35688559)
- [the compound co-treated with Atorvastatin co-treated with Ivermectin] results in increased expression of RHOA mRNA (PMID 34696514)
- [the compound co-treated with Atorvastatin] results in increased expression of RHOA mRNA (PMID 34696514)
- Nicotine inhibits the reaction [the compound results in increased expression of RIGI mRNA] (PMID 31154625)
- [TL8-506 co-treated with the compound] results in increased expression of RIPOR2 mRNA (PMID 35688559)
- Chloroquine inhibits the reaction [the compound results in increased expression of SERPINE1 mRNA] (PMID 30341573)
- Chloroquine inhibits the reaction [the compound results in increased expression of SERPINE1 protein] (PMID 30341573)
- Hydroxychloroquine inhibits the reaction [the compound results in increased expression of SERPINE1 mRNA] (PMID 30341573)
- Hydroxychloroquine inhibits the reaction [the compound results in increased expression of SERPINE1 protein] (PMID 30341573)
- TLR3 mRNA promotes the reaction [the compound results in increased expression of SERPINE1 mRNA] (PMID 30341573)
- [TL8-506 co-treated with the compound] results in increased expression of SGMS2 mRNA (PMID 35688559)
- [TL8-506 co-treated with the compound] results in increased expression of SHROOM1 mRNA (PMID 35688559)
- [TL8-506 co-treated with the compound] results in increased expression of SLC7A1 mRNA (PMID 35688559)
- [TL8-506 co-treated with the compound] results in increased expression of SNTB1 mRNA (PMID 35688559)
- [TL8-506 co-treated with the compound] results in increased expression of SOCS1 mRNA (PMID 35688559)
- [TL8-506 co-treated with the compound] results in increased expression of SOCS3 mRNA (PMID 35688559)
- [TL8-506 co-treated with the compound] results in increased expression of SOD2 mRNA (PMID 35688559)
- Nicotine inhibits the reaction [the compound results in increased expression of STAT1 mRNA] (PMID 31154625)
- [TL8-506 co-treated with the compound] results in increased expression of STAT5A mRNA (PMID 35688559)
- [TL8-506 co-treated with the compound] results in increased expression of STEAP1B mRNA (PMID 35688559)
- [TL8-506 co-treated with the compound] results in increased expression of STK17B mRNA (PMID 35688559)
- [TL8-506 co-treated with the compound] results in increased expression of TACSTD2 mRNA (PMID 35688559)
- [TL8-506 co-treated with the compound] results in increased expression of TAGAP mRNA (PMID 35688559)
- [TL8-506 co-treated with the compound] results in increased expression of TCF7 mRNA (PMID 35688559)
- [TL8-506 co-treated with the compound] results in increased expression of TCF7L2 mRNA (PMID 35688559)
- [TL8-506 co-treated with the compound] results in increased expression of TCFL5 mRNA (PMID 35688559)
- [TL8-506 co-treated with the compound] results in increased expression of TFRC mRNA (PMID 35688559)
- [TL8-506 co-treated with the compound] results in increased expression of THAP2 mRNA (PMID 35688559)
- [TL8-506 co-treated with the compound] results in increased expression of TJP1 mRNA (PMID 35688559)
- [TL8-506 co-treated with the compound] results in increased expression of TLCD1 mRNA (PMID 35688559)
- Chloroquine inhibits the reaction [the compound results in increased activity of TLR3 protein] (PMID 21398612)
- the compound binds to and results in increased activity of TLR3 protein (PMID 27385120)
- [[the compound binds to and results in increased activity of TLR3 protein] which co-treated with Nanotubes, Carbon] results in increased secretion of TNF protein (PMID 23266719)
- [the compound binds to TLR3 protein] which affects the susceptibility to 1-aminopyrene (PMID 23458896)
- [the compound binds to TLR3 protein] which affects the susceptibility to 1-nitropyrene (PMID 23458896)
- [the compound binds to TLR3 protein] which affects the susceptibility to pyrene (PMID 23458896)
- Quinacrine inhibits the reaction [the compound results in increased activity of TLR3 protein] (PMID 21398612)
- [Vehicle Emissions analog co-treated with the compound] results in increased expression of TLR3 mRNA (PMID 16399790)
- [Vehicle Emissions analog co-treated with the compound] results in increased expression of TLR3 protein (PMID 16399790)
- [TL8-506 co-treated with the compound] results in increased expression of TMEM268 mRNA (PMID 35688559)
- 2-(2-amino-3-methoxyphenyl)-4H-1-benzopyran-4-one inhibits the reaction [the compound results in increased secretion of TNF protein] (PMID 20932985)
- 2,2-bis(4-hydroxyphenyl)-1,1,1-trichloroethane promotes the reaction [the compound results in increased expression of TNF protein] (PMID 30017638)
- 2-(4-morpholinyl)-8-phenyl-4H-1-benzopyran-4-one inhibits the reaction [the compound results in increased secretion of TNF protein] (PMID 20932985)
- 4,4',4''-(4-propyl-((1)H)-pyrazole-1,3,5-triyl) tris-phenol promotes the reaction [the compound results in increased expression of TNF protein] (PMID 30017638)
- CEP-11004 inhibits the reaction [the compound results in increased secretion of TNF protein] (PMID 17698565)
- CpG ODN 2006 inhibits the reaction [the compound results in increased secretion of TNF protein] (PMID 20932985)
- Estradiol promotes the reaction [the compound results in increased expression of TNF protein] (PMID 30017638)
- inotodiol inhibits the reaction [the compound results in increased expression of TNF mRNA] (PMID 37886743)
- inotodiol inhibits the reaction [the compound results in increased secretion of TNF protein] (PMID 37886743)
- N-(3,5-bis(trifluoromethyl)phenyl)-5-chloro-2-hydroxybenzamide inhibits the reaction [the compound results in increased secretion of TNF protein] (PMID 20932985)
- pyrazolanthrone inhibits the reaction [the compound results in increased secretion of TNF protein] (PMID 20932985)
- RTKI cpd inhibits the reaction [the compound results in increased secretion of TNF protein] (PMID 20932985)
- SB 203580 inhibits the reaction [the compound results in increased secretion of TNF protein] (PMID 17698565, 20932985)
- [TL8-506 co-treated with the compound] results in increased expression of TNF mRNA (PMID 35688559)
- [TL8-506 co-treated with the compound] results in increased secretion of TNF protein (PMID 35688559)
- [TL8-506 co-treated with the compound] results in increased expression of TNFSF9 mRNA (PMID 35688559)
- TP53 results in increased susceptibility to [the compound co-treated with Fluorouracil] (PMID 20367642)
- [TL8-506 co-treated with the compound] results in increased expression of TRAF3IP2 mRNA (PMID 35688559)
- 4,4',4''-(4-propyl-((1)H)-pyrazole-1,3,5-triyl) tris-phenol promotes the reaction [the compound results in increased expression of TSLP protein] (PMID 30017638)
- Estradiol promotes the reaction [the compound results in increased expression of TSLP protein] (PMID 30017638)
- [TL8-506 co-treated with the compound] results in increased expression of TUBB2A mRNA (PMID 35688559)
- [TL8-506 co-treated with the compound] results in increased expression of UTP6 mRNA (PMID 35688559)
- [TL8-506 co-treated with the compound] results in increased expression of WNT4 mRNA (PMID 35688559)
- [TL8-506 co-treated with the compound] results in increased expression of WTAP mRNA (PMID 35688559)
- [TL8-506 co-treated with the compound] results in increased expression of ZBTB32 mRNA (PMID 35688559)
- [TL8-506 co-treated with the compound] results in increased expression of ZMYND11 mRNA (PMID 35688559)

Effects on cell and tissue processes:
- Acetylcysteine inhibits the reaction [Arsenic Trioxide promotes the reaction [the compound results in increased apoptotic process]], in Hepatocytes, Cell Line, Tumor (PMID 21418039)
- Acetylcysteine inhibits the reaction [the compound promotes the reaction [Arsenic Trioxide results in increased apoptotic process]], in Hepatocytes, Cell Line, Tumor (PMID 21418039)
- Arsenic Trioxide promotes the reaction [the compound results in increased apoptotic process], in Hepatocytes, Cell Line, Tumor (PMID 21418039)
- Fluorouracil promotes the reaction [the compound results in increased apoptotic process], in HCT116 Cells (PMID 20367642)
- the compound promotes the reaction [Arsenic Trioxide results in increased apoptotic process], in Hepatocytes, Cell Line, Tumor (PMID 21418039)
- the compound results in increased apoptotic process, in Hepatocytes, Cell Line, Tumor (PMID 21418039)
- the compound results in increased apoptotic process, in HCT116 Cells (PMID 20367642)
- TP53 affects the reaction [Fluorouracil promotes the reaction [the compound results in increased apoptotic process]], in HCT116 Cells (PMID 20367642)
- [TL8-506 co-treated with the compound] results in increased cell migration, in Dendritic Cells (PMID 35688559)
- the compound results in decreased cell population proliferation, in Hepatocytes, Cell Line, Tumor (PMID 21418039)
- the compound results in increased dendritic cell differentiation, in Monocytes (PMID 18466357)
- the compound results in increased interleukin-12 production, in Monocytes (PMID 34740670)
- [the compound co-treated with Particulate Matter] results in decreased natural killer cell mediated cytotoxicity, in Killer Cells, Natural (PMID 23618096)
- [the compound co-treated with Vehicle Emissions] results in decreased natural killer cell mediated cytotoxicity, in Killer Cells, Natural (PMID 23618096)
- the compound results in increased positive regulation of cytokine production, in HEK293 Cells (PMID 28572013)
- Smoke inhibits the reaction [the compound results in increased positive regulation of cytokine production], in HEK293 Cells (PMID 28572013)
- bafilomycin A1 inhibits the reaction [the compound results in increased positive regulation of interferon-alpha production], in Blood, Leukocytes, Mononuclear (PMID 26682054)
- Chloroquine inhibits the reaction [the compound results in increased positive regulation of interferon-alpha production], in Blood, Leukocytes, Mononuclear (PMID 26682054)
- the compound results in increased positive regulation of interferon-alpha production, in Blood, Leukocytes, Mononuclear (PMID 26682054)
- the compound results in increased positive regulation of interferon-beta production, in HEK293 Cells (PMID 26861016)
- 1-aminopyrene promotes the reaction [the compound affects positive regulation of interleukin-8 production], in Bronchi, Epithelial Cells, Cell Line (PMID 23458896)
- 1-nitropyrene promotes the reaction [the compound affects positive regulation of interleukin-8 production], in Bronchi, Epithelial Cells, Cell Line (PMID 23458896)
- the compound affects positive regulation of interleukin-8 production, in Bronchi, Epithelial Cells, Cell Line (PMID 23458896)
- pyrene promotes the reaction [the compound affects positive regulation of interleukin-8 production], in Bronchi, Epithelial Cells, Cell Line (PMID 23458896)
- 15-deoxy-delta(12,14)-prostaglandin J2 inhibits the reaction [[the compound co-treated with IL4 protein] results in increased positive regulation of NF-kappaB transcription factor activity], in Foreskin, Keratinocytes, Cells, Cultured (PMID 23688403)
- 4-(5H-dibenzo(a,d)cyclohepten-5-ylidene)-1-(4-(2H-tetrazol-5-yl)butyl)piperidine inhibits the reaction [amorolfine inhibits the reaction [[the compound co-treated with IL4 protein] results in increased positive regulation of NF-kappaB transcription factor activity]], in Foreskin, Keratinocytes, Cells, Cultured (PMID 23688403)
- 4-(5H-dibenzo(a,d)cyclohepten-5-ylidene)-1-(4-(2H-tetrazol-5-yl)butyl)piperidine inhibits the reaction [butenafine inhibits the reaction [[the compound co-treated with IL4 protein] results in increased positive regulation of NF-kappaB transcription factor activity]], in Foreskin, Keratinocytes, Cells, Cultured (PMID 23688403)
- 4-(5H-dibenzo(a,d)cyclohepten-5-ylidene)-1-(4-(2H-tetrazol-5-yl)butyl)piperidine inhibits the reaction [Itraconazole inhibits the reaction [[the compound co-treated with IL4 protein] results in increased positive regulation of NF-kappaB transcription factor activity]], in Foreskin, Keratinocytes, Cells, Cultured (PMID 23688403)
- 4-(5H-dibenzo(a,d)cyclohepten-5-ylidene)-1-(4-(2H-tetrazol-5-yl)butyl)piperidine inhibits the reaction [Ketoconazole inhibits the reaction [[the compound co-treated with IL4 protein] results in increased positive regulation of NF-kappaB transcription factor activity]], in Foreskin, Keratinocytes, Cells, Cultured (PMID 23688403)
- 4-(5H-dibenzo(a,d)cyclohepten-5-ylidene)-1-(4-(2H-tetrazol-5-yl)butyl)piperidine inhibits the reaction [luliconazole inhibits the reaction [[the compound co-treated with IL4 protein] results in increased positive regulation of NF-kappaB transcription factor activity]], in Foreskin, Keratinocytes, Cells, Cultured (PMID 23688403)
- 4-(5H-dibenzo(a,d)cyclohepten-5-ylidene)-1-(4-(2H-tetrazol-5-yl)butyl)piperidine inhibits the reaction [Terbinafine inhibits the reaction [[the compound co-treated with IL4 protein] results in increased positive regulation of NF-kappaB transcription factor activity]], in Foreskin, Keratinocytes, Cells, Cultured (PMID 23688403)
- amorolfine inhibits the reaction [[the compound co-treated with IL4 protein] results in increased positive regulation of NF-kappaB transcription factor activity], in Foreskin, Keratinocytes, Cells, Cultured (PMID 23688403)
- butenafine inhibits the reaction [[the compound co-treated with IL4 protein] results in increased positive regulation of NF-kappaB transcription factor activity], in Foreskin, Keratinocytes, Cells, Cultured (PMID 23688403)
- helenalin inhibits the reaction [[the compound co-treated with IL4 protein] results in increased positive regulation of NF-kappaB transcription factor activity], in Foreskin, Keratinocytes, Cells, Cultured (PMID 23688403)
- IL4 protein promotes the reaction [the compound results in increased positive regulation of NF-kappaB transcription factor activity], in Foreskin, Keratinocytes, Cells, Cultured (PMID 23688403)
- Itraconazole inhibits the reaction [[the compound co-treated with IL4 protein] results in increased positive regulation of NF-kappaB transcription factor activity], in Foreskin, Keratinocytes, Cells, Cultured (PMID 23688403)
- Ketoconazole inhibits the reaction [[the compound co-treated with IL4 protein] results in increased positive regulation of NF-kappaB transcription factor activity], in Foreskin, Keratinocytes, Cells, Cultured (PMID 23688403)
- luliconazole inhibits the reaction [[the compound co-treated with IL4 protein] results in increased positive regulation of NF-kappaB transcription factor activity], in Foreskin, Keratinocytes, Cells, Cultured (PMID 23688403)
- [the compound co-treated with IL4 protein] results in increased positive regulation of NF-kappaB transcription factor activity, in Foreskin, Keratinocytes, Cells, Cultured (PMID 23688403)
- [the compound results in increased activity of TNF protein] which results in increased positive regulation of NF-kappaB transcription factor activity, in HEK293 Cells (PMID 27385120)
- the compound results in increased positive regulation of NF-kappaB transcription factor activity, in Foreskin, Keratinocytes, Cells, Cultured (PMID 23688403)
- the compound results in increased positive regulation of NF-kappaB transcription factor activity, in Bronchioles, Epithelial Cells, Cells, Cultured (PMID 28572013)
- the compound results in increased positive regulation of NF-kappaB transcription factor activity, in HEK293 Cells (PMID 26861016)
- Terbinafine inhibits the reaction [[the compound co-treated with IL4 protein] results in increased positive regulation of NF-kappaB transcription factor activity], in Foreskin, Keratinocytes, Cells, Cultured (PMID 23688403)
- the compound results in increased positive regulation of prostaglandin secretion, in Foreskin, Keratinocytes, Cells, Cultured (PMID 23688403)
- [the compound results in increased positive regulation of prostaglandin secretion] which results in increased secretion of Dinoprostone, in Foreskin, Keratinocytes, Cells, Cultured (PMID 23688403)
- the compound results in increased positive regulation of protein import into nucleus, in A549 Cells (PMID 25321315)
- [the compound results in increased positive regulation of protein import into nucleus] which affects the localization of RELA protein, in A549 Cells (PMID 25321315)
- Cannabidiol inhibits the reaction [[the compound affects protein import into nucleus] which results in increased import of IRF3 protein], in THP-1 Cells (PMID 32244040)
- [Dronabinol co-treated with Cannabidiol] inhibits the reaction [[the compound affects protein import into nucleus] which results in increased import of IRF3 protein], in THP-1 Cells (PMID 32244040)
- Dronabinol inhibits the reaction [[the compound affects protein import into nucleus] which results in increased import of IRF3 protein], in THP-1 Cells (PMID 32244040)
- the compound affects protein import into nucleus, in THP-1 Cells (PMID 32244040)
- [the compound affects protein import into nucleus] which results in increased import of IRF3 protein, in THP-1 Cells (PMID 32244040)
- Acetylcysteine inhibits the reaction [Arsenic Trioxide promotes the reaction [the compound results in decreased regulation of mitochondrial membrane potential]], in Hepatocytes, Cell Line, Tumor (PMID 21418039)
- Acetylcysteine inhibits the reaction [the compound promotes the reaction [Arsenic Trioxide results in decreased regulation of mitochondrial membrane potential]], in Hepatocytes, Cell Line, Tumor (PMID 21418039)
- Arsenic Trioxide promotes the reaction [the compound results in decreased regulation of mitochondrial membrane potential], in Hepatocytes, Cell Line, Tumor (PMID 21418039)
- the compound promotes the reaction [Arsenic Trioxide results in decreased regulation of mitochondrial membrane potential], in Hepatocytes, Cell Line, Tumor (PMID 21418039)
- the compound results in decreased regulation of mitochondrial membrane potential, in Hepatocytes, Cell Line, Tumor (PMID 21418039)
- the compound results in increased stress granule assembly, in HeLa Cells (PMID 22240577)
- [the compound results in increased stress granule assembly] which affects the localization of ADAR protein, in HeLa Cells (PMID 22240577)
- [the compound results in increased stress granule assembly] which affects the localization of G3BP1 protein, in HeLa Cells (PMID 22240577)
- [the compound results in increased stress granule assembly] which affects the localization of SND1 protein, in HeLa Cells (PMID 22240577)
- [the compound results in increased stress granule assembly] which affects the localization of TIAL1 protein, in HeLa Cells (PMID 22240577)

Compound: Poly I-C (MeSH D011070)
